A biosynthetic gene cluster
Organism: Bacillus subtilis subsp. subtilis str. 168 (NCBI taxon 224308)
Biosynthetic class: other
Locus: AF015609.1
Annotation: completeness unknown, quality questionable.

Genes, in cluster order
- tuaA (AAB94862.1): unknown. predicted role: biosynthetic, additional; domains Bac_transf
- tuaB (AAB94863.1): unknown. predicted role: biosynthetic, additional; domains Polysacc_synt
- tuaC (AAB94864.1): unknown. predicted role: biosynthetic, additional; domains Glycos_transf_1
- tuaD (AAB94865.1): UDP-glucose dehydrogenase. predicted role: biosynthetic, additional
- tuaE (AAB94866.1): unknown. predicted role: biosynthetic, additional; domains Wzy_C
- tuaF (AAB94867.1): unknown
- tuaG (AAB94868.1): unknown. predicted role: biosynthetic, additional; domains Glycos_transf_2
- tuaH (AAB94869.1): unknown. predicted role: biosynthetic, additional; domains Glycos_transf_1

References: PMID 10048024

This cluster makes teichuronic acid (MIBiG BGC0000868).

Compounds
- teichuronic acid: bioactivity: cell wall